rubiginone A2, rubiginone J, rubiginone K, rubiginone L and 4 more biosynthetic gene cluster from Streptomyces sp. CB02414 (MIBiG BGC0002478)

Organism: Streptomyces sp. CB02414 (NCBI taxon 1703922)
Biosynthetic class: PKS
Locus: LIPF01000008.1, positions 189575-230252. Evidence linking the locus to the compound: Knock-out studies
Annotation: completeness unknown, quality questionable.

Compounds
- rubiginone A2: SMILES COC1=CC=CC2=C1C(=O)C1=C(C2=O)C2=C(C=C1)C(O)C(C)CC2=O; database ids npatlas:NPA033446
- rubiginone J: SMILES COC1=CC=CC2=C1C(=O)C1=C(C2=O)C2=C(C=C1)[C@@H](O)[C@H](C)[C@H](O)C2=O; database ids npatlas:NPA033192
- rubiginone K: SMILES COC1=CC=CC2=C1C(=O)C1=C(C3=C(C=C1)[C@@H](O)[C@H](C)[C@H](O)[C@@H]3O)[C@H]2O; database ids npatlas:NPA033193
- rubiginone L: SMILES COC1=CC=CC2=C1C(=O)C1=C(C3=C(C=C1)[C@@H](O)[C@H](C)C[C@@H]3O)[C@H]2O; database ids npatlas:NPA033194
- rubiginone M: SMILES COC1=CC=CC2=C1C(=O)C1=C(C2=O)C2=C(C=C1)C[C@H](C)[C@H](O)C2=O; database ids npatlas:NPA033195
- rubiginone N: SMILES COC1=CC=CC2=C1C(=O)C1=C(C2=O)C2=C(C=C1)[C@@H](OC(C)=O)[C@H](C)[C@H](O)C2=O; database ids npatlas:NPA033196
- ochromycinone: SMILES C[C@H]1CC2=C(C(=O)C1)C3=C(C=C2)C(=O)C4=C(C3=O)C=CC=C4O; database ids npatlas:NPA013516
- rubiginone B2: SMILES C[C@H]1CC2=C(C(=O)C1)C3=C(C=C2)C(=O)C4=C(C3=O)C=CC=C4OC; database ids npatlas:NPA013535

Genes, in cluster order
- AMK11_25540 (OKI81334.1): transcriptional regulator. predicted role: regulatory
- AMK11_25545 (OKI81335.1): short-chain dehydrogenase. predicted role: biosynthetic, additional; domain order PKS_KR
- AMK11_25550 (OKI81336.1): hypothetical protein
- AMK11_25555 (OKI81337.1): monooxygenase. predicted role: biosynthetic, additional
- AMK11_25560 (OKI81338.1): polyketide synthase. predicted role: biosynthetic, additional
- AMK11_25565 (OKI81339.1): beta-ACP synthase. predicted role: biosynthetic; domain order PKS_KS(Iterative-KS)
- AMK11_25570 (OKI81340.1): beta-ketoacyl synthase. predicted role: biosynthetic; domain order PKS_KS(Iterative-KS)
- AMK11_25575 (OKI81341.1): actinorhodin polyketide synthase. predicted role: biosynthetic, additional; domain order ACP
- AMK11_25580 (OKI81342.1): ketoacyl reductase. predicted role: biosynthetic, additional; domain order PKS_KR
- AMK11_25585 (OKI81343.1): cyclase. predicted role: biosynthetic, additional; domain order Polyketide_cyc - Polyketide_cyc2
- AMK11_25590 (OKI81344.1): monooxygenase. predicted role: biosynthetic, additional; domain order PKS_KR
- AMK11_25595 (OKI81345.1): dehydrogenase. predicted role: biosynthetic, additional; domain order PKS_KR
- AMK11_25600 (OKI81346.1): methylmalonyl-CoA carboxyltransferase. predicted role: biosynthetic, additional
- AMK11_25605 (OKI81347.1): hypothetical protein
- AMK11_25610 (OKI81348.1): monooxygenase. predicted role: biosynthetic, additional
- AMK11_25615 (OKI81349.1): arabinose transporter permease. predicted role: transport
- AMK11_25620 (OKI81538.1): hypothetical protein
- AMK11_25625 (OKI81350.1): hypothetical protein
- AMK11_25630 (OKI81539.1): hypothetical protein
- AMK11_25635 (OKI81351.1): hypothetical protein. predicted role: regulatory
- AMK11_25640 (OKI81352.1): oxidoreductase. predicted role: biosynthetic, additional
- AMK11_25645 (OKI81353.1): cytochrome. predicted role: biosynthetic, additional; domains p450
- AMK11_25650 (OKI81354.1): methyltransferase. predicted role: biosynthetic, additional; domain order oMT
- AMK11_25655 (OKI81355.1): multidrug transporter. predicted role: biosynthetic, additional; domains PF00561, Abhydrolase_6
- AMK11_25660 (OKI81356.1): LysR family transcriptional regulator
- AMK11_25665 (OKI81357.1): hypothetical protein
- AMK11_25670 (OKI81358.1): hypothetical protein
- AMK11_25675 (OKI81359.1): hypothetical protein. predicted role: biosynthetic, additional; domains DAO
- AMK11_25680 (OKI81360.1): hypothetical protein
- AMK11_25685 (OKI81361.1): hypothetical protein
- AMK11_25690 (OKI81540.1): hypothetical protein
- AMK11_25695 (OKI81362.1): hypothetical protein. predicted role: biosynthetic, additional
- AMK11_25700 (OKI81363.1): ferredoxin. predicted role: other
- AMK11_25705 (OKI81364.1): cytochrome. predicted role: biosynthetic, additional; domains p450
- AMK11_25710 (OKI81365.1): TetR family transcriptional regulator. predicted role: regulatory
- AMK11_25715 (OKI81366.1): EmrB/QacA family drug resistance transporter. predicted role: transport
- AMK11_25720 (OKI81367.1): methyltransferase. predicted role: biosynthetic, additional
- AMK11_25725 (OKI81368.1): acetyl-CoA carboxylase. predicted role: biosynthetic, additional; domains ATP-grasp
- AMK11_25730 (OKI81369.1): S-adenosylmethionine synthetase. EC 2.5.1.6

References: PMID 34600534